# hypothetical protein (PA1605)

Organism: Pseudomonas aeruginosa PAO1
Location: Cytoplasmic
General function: metabolic process
Specific function: catalytic activity